GP2 (glycoprotein 2 (zymogen granule membrane))
Signalling relations curated in SPIKE. Organism: Homo sapiens.

Interacts with: AMY2A (IP) [PMID 16189514]; ANXA4 (IP) [PMID 16189514]